Organism: Rhizophagus irregularis (strain DAOM 181602 / DAOM 197198 / MUCL 43194) (Arbuscular mycorrhizal fungus) (Glomus intraradices)

Member: 1,4-alpha-glucan-branching enzyme, gene GLC3, UniProt Q8NKE1, EC 2.4.1.18
  Transfers a segment of a (1->4)-alpha-D-glucan chain to a primary hydroxy group in a similar glucan chain.
  Location: Cytoplasm
  Evidence for the pathway: by similarity

Pathway: glycogen biosynthesis (glycan biosynthesis) in Rhizophagus irregularis (strain DAOM 181602 / DAOM 197198 / MUCL 43194) (Arbuscular mycorrhizal fungus) (Glomus intraradices).
